IFNGR1
Organism: Homo sapiens
Identifier: P15260
Protein name: Interferon gamma receptor 1

Regulation collected from pathway and interaction resources:
- IFNG (Interferon gamma) activates IFNGR1 [BioGRID, CellCall, CellTalkDB, Cui2007, DIP, DLRP, Fantom5, Guide2Pharma, HINT, HPMR, HPRD, InnateDB, IntAct, KEGG, KEGG-MEDICUS, Lit-BM-17, Macrophage, Ramilowski2015, Reactome, SIGNOR, SPIKE, STRING, UniProt, Wang, Wojtowicz2020, connectomeDB2020, iTALK, scConnect; PMID 10811850, 10986460, 11250200, 12165521, 10860730, 7617032, 30814731, 33961781, 7673114, 12438563, 23898330, 16110316, 17145710, 12915721, 1396683, 15143187, 15530433, 16237089, 16467876, 18591661, 18988627, 20304997, 23331499, 29145629, 7510216, 7514165, 7615558, 8550631, 8631301, 9111318]
- JAK1 (Tyrosine-protein kinase JAK1) activates IFNGR1 [HINT, HPRD, InnateDB, KEGG, Li2012, Macrophage, PhosphoPoint, PhosphoSite, REACH, SIGNOR, Sparser, Wang, iPTMnet, phosphoELM; PMID 12133952, 33961781, 8156998, 7615558, 7796299, 8232552, 8550631, 8649432, 19041276]
- PTPN11 (Tyrosine-protein phosphatase non-receptor type 11) inhibits IFNGR1 [HPRD, NCI-PID, Wang; PMID 10022928, 12438563, 7514165, 7777519, 8156998, 8232552]
- JAK2 (Tyrosine-protein kinase JAK2) activates IFNGR1 [Cui2007, HPRD, PhosphoPoint, PhosphoSite, SIGNOR, Wang; PMID 11438544, 7499845, 8156998, 23898330]
- SOCS1 (Suppressor of cytokine signaling 1) activates (majority of sources) or inhibits IFNGR1 [HPRD, SIGNOR, SignaLink3, Wang; PMID 15522878, 18708154, 18988627, 23331499]
- IFNAR1 (Interferon alpha/beta receptor 1) activates IFNGR1 [SignaLink3; PMID 18929502, 23331499]
- CD33 (Myeloid cell surface antigen CD33) acts on IFNGR1 [Cellinker, Wojtowicz2020; PMID 32822567]
- CD93 (Complement component C1q receptor) acts on IFNGR1 [CellPhoneDB, ICELLNET; PMID 35922511]
- GSK3B (Glycogen synthase kinase-3 beta) activates IFNGR1 [SIGNOR; PMID 28883123]
- LILRA1 (Leukocyte immunoglobulin-like receptor subfamily A member 1) acts on IFNGR1 [Cellinker, Wojtowicz2020; PMID 32822567]
- LILRB2 (Leukocyte immunoglobulin-like receptor subfamily B member 2) acts on IFNGR1 [Cellinker, Wojtowicz2020; PMID 32822567]
- SIGLEC14 (Sialic acid-binding Ig-like lectin 14) acts on IFNGR1 [Cellinker, Wojtowicz2020; PMID 32822567]
- SIGLEC5 (Sialic acid-binding Ig-like lectin 5) acts on IFNGR1 [Cellinker, Wojtowicz2020; PMID 32822567]
- SIGLEC9 (Sialic acid-binding Ig-like lectin 9) acts on IFNGR1 [Cellinker, Wojtowicz2020; PMID 32822567]
- SOCS3 (Suppressor of cytokine signaling 3) inhibits IFNGR1 [Macrophage, Wang; PMID 14525967]
- Signalling regulators without a cited paper, each inhibits IFNGR1: CBL, CBLB, CBLC, PTPN6, SOCS2, SOCS4, SOCS5, SOCS7 [Wang]
- Signalling regulators without a cited paper, each activates IFNGR1: IFNA1, IFNA10, IFNA14, IFNA16, IFNA17, IFNA2, IFNA21, IFNA4, IFNA5, IFNA6, IFNA7, IFNA8, IFNB1 [Wang]
- SP1 (Transcription factor Sp1) induces transcription of IFNGR1 [ExTRI, RegNetwork, TRED, TRRUST, DoRothEA confidence A; PMID 11477089, 17339358]
- STAT1 (Signal transducer and activator of transcription 1-alpha/beta) induces transcription of IFNGR1 [ExTRI, JASPAR, PAZAR, ReMap, DoRothEA confidence B; PMID 9024990, 17558387]
- EGR1 (Early growth response protein 1) represses transcription of IFNGR1 [ExTRI, NTNU.Curated, PAZAR, DoRothEA confidence D; PMID 23935197]
- GLI2 (Transcription activator GLI2) represses transcription of IFNGR1 [JASPAR, TFactS, DoRothEA confidence A; PMID 14691458]
- IRF2 (Interferon regulatory factor 2) represses transcription of IFNGR1 [ExTRI, TRRUST, DoRothEA confidence D; PMID 18281489]
- hsa-miR-155-5p targets the mRNA of IFNGR1 [miRTarBase; PMID 19877012]
- hsa-miR-378;hsa-miR-378* targets the mRNA of IFNGR1 [ncRDeathDB; PMID 21655975]
- hsa-miR-378a-3p targets the mRNA of IFNGR1 [ncRDeathDB; PMID 21655975]
- hsa-miR-378b targets the mRNA of IFNGR1 [ncRDeathDB; PMID 21655975]
- hsa-miR-378c targets the mRNA of IFNGR1 [ncRDeathDB; PMID 21655975]
- hsa-miR-378d targets the mRNA of IFNGR1 [ncRDeathDB; PMID 21655975]
- hsa-miR-378e targets the mRNA of IFNGR1 [ncRDeathDB; PMID 21655975]
- hsa-miR-378f targets the mRNA of IFNGR1 [ncRDeathDB; PMID 21655975]
- hsa-miR-378g targets the mRNA of IFNGR1 [ncRDeathDB; PMID 21655975]
- hsa-miR-378h targets the mRNA of IFNGR1 [ncRDeathDB; PMID 21655975]
- hsa-miR-378i targets the mRNA of IFNGR1 [ncRDeathDB; PMID 21655975]
- hsa-miR-378j targets the mRNA of IFNGR1 [ncRDeathDB; PMID 21655975]
- Phosphorylation at Tyr457 by JAK1 [HPRD, KEA, Li2012, PhosphoSite, REACH, SIGNOR, Sparser, phosphoELM; PMID 8156998, 7615558]; JAK2 [KEA; PMID 8156998]
- Binding partners, no direction known: IFNGR1 [HINT, HPRD; PMID 10986460]; IFNGR2 [HINT, HPRD, InnateDB, Macrophage, Wang; PMID 12438563, 16467876, 30814731, 7673114, 1531478, 2532365, 2971451, 8124716, 8124717, 9208871]; RUSF1 [HuRI, IntAct; PMID 32296183]; SLC9A6 [HINT, HuRI; PMID 33961781]

Intercellular roles and location: adhesion, cell adhesion, cell surface, extracellular, plasma membrane, plasma membrane transmembrane, receptor, transmembrane, transmembrane predicted
SignaLink pathways: JAK/STAT